A pathway curated in 2 organisms.

Members:
- Benzene 1,2-dioxygenase subunit alpha (EC 1.14.12.3, 1.14.12.11), 2 proteins: benzene + NADH + O2 + H(+) = cis-1,2-dihydrobenzene-1,2-diol + NAD(+); toluene + NADH + O2 + H(+) = (1S,2R)-3-methylcyclohexa-3,5-diene-1,2-diol + NAD(+)
- Benzene 1,2-dioxygenase subunit beta (EC 1.14.12.3, 1.14.12.11), 2 proteins: benzene + NADH + O2 + H(+) = cis-1,2-dihydrobenzene-1,2-diol + NAD(+); toluene + NADH + O2 + H(+) = (1S,2R)-3-methylcyclohexa-3,5-diene-1,2-diol + NAD(+)
- 2-hydroxymuconate tautomerase (EC 5.3.2.6), 2 proteins: (2Z,4E)-2-hydroxyhexa-2,4-dienedioate = (3E)-2-oxohex-3-enedioate

Pathway: xylene degradation (xenobiotic degradation).
